Organism: Mus musculus

Ligands in cell-cell communication lists:
Fst (Follistatin): listed by OmniPath ligrecextra; inhibition

Receptor: Inhbb
Protein name: Inhibin beta B chain